Overview mechanism and evolution of the prime editing system
Emerging trends in prime editing for precision genome editing. Jaesuk Lee, et al. Exp Mol Med. 2025 Jul;57(7). PMC12322275, F2

This figure outlines the mechanism of prime editing and the substantial advancements made in later versions (PE3 to PE7). nCas9 (H840A) initiates the process by introducing a nick on the nontarget strand of DNA, while the attached RT, guided by a pegRNA, synthesizes the desired genetic modification into the DNA. This creates a 3′ flap intermediate, which equilibrates into a 5′ flap, allowing the unedited sequence to be excised and replaced with the intended edit. epegRNAs include additional motifs at the 3′ end to stabilize the pegRNA, leading to higher editing frequencies. PE3 adds an additional nicking sgRNA to the opposite strand to promote efficient repair through the edited strand, resulting in higher editing efficiency. In PE4 and PE5, the inclusion of MLH1dn suppresses the MMR pathway, increasing accuracy and reducing indels. PE6 introduces an optimized, compact RT and enhanced nCas9 (H840A) variants to further improve efficiency. Finally, PE7 incorporates the La(1–194) protein, which stabilizes the pegRNA, leading to further increases in accuracy and efficiency. These improvements collectively demonstrate the progression of prime editing technology, enhancing its precision, stability and applicability in genome engineering
